Gsdma: innate immunity interactions
Curated in InnateDB. Organism: Mus musculus.

- Stat4 interacts with Gsdma (transcriptional regulation; Gsdma dna). chromatin immunoprecipitation array, CD4-positive helper T cell, PMID 19710469